Signalling family: Androsterone signalling
Organism: Mus musculus
Source: CellChatDB v2

Ligand -> receptor pairs (+ joins subunits):
- Androsterone (made or released through Hsd17b6) -> Nr1h4 (non-protein signaling)

Ligand-side genes: Hsd17b6 (17-beta-hydroxysteroid dehydrogenase type 6)
Receptor genes: Nr1h4 (Bile acid receptor)